An enzyme

This enzyme is Transferred to 3.6.3.6.
EC 3.6.1.35
Class: Hydrolases > Acting on acid anhydrides > In phosphorus-containing anhydrides

Comment
* Transferred entry: H+-transporting ATPase. Now EC 3.6.3.6, H+-exporting ATPase

History
* EC 3.6.1.35 created 1984, deleted 2000
